Reaction: UDPglucuronate + N-Hydroxyamino-1-methyl-6-phenylimidazo(4,5-b)pyridine <-> N-Hydroxyamino-1-methyl-6-phenylimidazo(4,5-b)pyridine-N2-glucuronide (SABIO-RK)

Homo sapiens: glucuronosyltransferase (EC 2.4.1.17). Source: Human UDP-glucuronosyltransferase 1A1 is the primary enzyme responsible for the N-glucuronidation of N-hydroxy-PhIP in vitro (PMID 15310245).
  - UDPglucuronate + N-Hydroxyamino-1-methyl-6-phenylimidazo(4,5-b)pyridine => N-Hydroxyamino-1-methyl-6-phenylimidazo(4,5-b)pyridine-N2-glucuronide; rate law Michaelis-Menten; recombinant; pH 7.5, 37 °C; Km(N-Hydroxyamino-1-methyl-6-phenylimidazo(4,5-b)pyridine-N2-glucuronide) 0.000162 M, concentration(N-Hydroxyamino-1-methyl-6-phenylimidazo(4,5-b)pyridine) 5e-07 to 0.0005 M, Vmax 1.067e-05 mol s^-1 g^-1, kcat 0.5917 s^-1
  - N-Hydroxyamino-1-methyl-6-phenylimidazo(4,5-b)pyridine + UDPglucuronate => N-Hydroxyamino-1-methyl-6-phenylimidazo(4,5-b)pyridine-N2-glucuronide; tissue liver; rate law Michaelis-Menten; recombinant; pH 7.5, 37 °C; Km(N-Hydroxyamino-1-methyl-6-phenylimidazo(4,5-b)pyridine-N2-glucuronide) 6.5e-05 M, Vmax 1.167e-06 mol s^-1 g^-1, concentration(N-Hydroxyamino-1-methyl-6-phenylimidazo(4,5-b)pyridine) 5e-07 to 0.0005 M, kcat 0.06167 s^-1
Homo sapiens: glucuronosyltransferase (EC 2.4.1.17), UGT1A4 (Q0VAJ1). Source: Human UDP-glucuronosyltransferase 1A1 is the primary enzyme responsible for the N-glucuronidation of N-hydroxy-PhIP in vitro (PMID 15310245).
  - UDPglucuronate + N-Hydroxyamino-1-methyl-6-phenylimidazo(4,5-b)pyridine => N-Hydroxyamino-1-methyl-6-phenylimidazo(4,5-b)pyridine-N2-glucuronide; tissue liver; rate law Michaelis-Menten; recombinant; pH 7.5, 37 °C; Km(N-Hydroxyamino-1-methyl-6-phenylimidazo(4,5-b)pyridine-N2-glucuronide) 0.000148 M, kcat 0.865 s^-1, concentration(N-Hydroxyamino-1-methyl-6-phenylimidazo(4,5-b)pyridine) 5e-07 to 0.0005 M, Vmax 1.567e-05 mol s^-1 g^-1
Homo sapiens: glucuronosyltransferase (EC 2.4.1.17), UGT1A1 (Q5DT03). Source: Human UDP-glucuronosyltransferase 1A1 is the primary enzyme responsible for the N-glucuronidation of N-hydroxy-PhIP in vitro (PMID 15310245).
  - N-Hydroxyamino-1-methyl-6-phenylimidazo(4,5-b)pyridine + UDPglucuronate => N-Hydroxyamino-1-methyl-6-phenylimidazo(4,5-b)pyridine-N2-glucuronide; tissue liver; rate law Michaelis-Menten; recombinant; pH 7.5, 37 °C; Km(N-Hydroxyamino-1-methyl-6-phenylimidazo(4,5-b)pyridine) 5.2e-05 M, concentration(N-Hydroxyamino-1-methyl-6-phenylimidazo(4,5-b)pyridine) 5e-07 to 0.0005 M, kcat 1.9 s^-1, Vmax 3.45e-05 mol s^-1 g^-1